Curated chemical-gene interactions, Comparative Toxicogenomics Database
Organism: Mus musculus

Interactions in context:
- the compound inhibits the reaction [Cisplatin results in increased expression of BAX protein] (PMID 37863467)
- the compound inhibits the reaction [Cisplatin results in decreased expression of BCL2 protein] (PMID 37863467)
- the compound inhibits the reaction [Cisplatin results in increased activity of CASP3 protein] (PMID 37863467)
- the compound promotes the reaction [CDIPT protein results in increased metabolism of Cytidine Diphosphate Diglycerides] (PMID 2579070)
- [the compound promotes the reaction [CDIPT protein results in increased metabolism of Cytidine Diphosphate Diglycerides]] which results in increased abundance of Cytidine Monophosphate (PMID 2579070)
- the compound inhibits the reaction [Cisplatin results in increased expression of HAVCR1 protein] (PMID 37863467)
- the compound promotes the reaction [Folic Acid inhibits the reaction [Lithium affects the expression of HHEX mRNA]] (PMID 19638421)
- [1-Methyl-3-isobutylxanthine co-treated with butylbenzyl phthalate co-treated with INS protein] results in increased abundance of the compound analog (PMID 26820058)
- [1-Methyl-3-isobutylxanthine co-treated with Dexamethasone co-treated with INS protein] results in increased abundance of the compound analog (PMID 26820058)
- the compound promotes the reaction [Folic Acid inhibits the reaction [Homocysteine affects the expression of ISL1 mRNA]] (PMID 19638421)
- the compound inhibits the reaction [Cisplatin results in increased expression of LCN2 protein] (PMID 37863467)
- [MIOX protein binds to Iron] which binds to the compound (PMID 17012379)
- SLC5A3 gene mutant form results in decreased abundance of the compound (PMID 19754464)

Effects on cell and tissue processes:
- [Lithium results in decreased abundance of the compound] which results in increased autophagy, in Embryonic Structures, Fibroblasts, Cells, Cultured (PMID 17921520)
- [[Glucose co-treated with imeglimin] affects carbohydrate metabolic process] which results in increased abundance of the compound, in Islets of Langerhans (PMID 40638403)
- [Dietary Fats affects inositol metabolic process] which results in increased abundance of the compound, in Colon, Epithelium (PMID 29346762)
- [cyanoginosin LR affects regulation of metabolic process] which results in increased abundance of the compound, in Liver (PMID 26984711)

Compound: Inositol (MeSH D007294)
